adeR regulon
Bacillus subtilis 168, SubtiWiki

transcription activator (PucR family)

Regulator gene: transcriptional activator (AdeR-alanine)
Locus: BSU_31920

Activated targets (1):
- ald (BSU_31930), L-alanine dehydrogenase
